A drug

## Properties
  Formula: C24H22F3N. HCl
  Exact mass: 417.1471
  Mol weight: 417.89

## Efficacy
  Nootropic, Serotonin 5-HT1A receptor agonist

## Targets
  HTR1A

## Pathways of the targets
  Neuroactive ligand-receptor interaction (hsa04080)
  Serotonergic synapse (hsa04726)

Name of this drug: Xaliproden hydrochloride (JAN)
KEGG drug D01537
Also called: SR 57746A

## Classification
  Anatomical Therapeutic Chemical (ATC) classification > N NERVOUS SYSTEM > N07 OTHER NERVOUS SYSTEM DRUGS > N07X OTHER NERVOUS SYSTEM DRUGS > N07XX Other nervous system drugs > N07XX03 Xaliproden
  Target-based classification of drugs > G Protein-coupled receptors > Rhodopsin family > Serotonin > HTR1A

## Comment
  ATC code: N07XX03
  Chemical structure group: DG01008

## Cross-references
  CAS: 90494-79-4
  PubChem: 7848600
  ChEBI: 32302
  LigandBox: D01537
  J-GLOBAL: J571.275K
